MNXR114847: ATP:3-hydroxy-4-methylanthranilate adenylyltransferase

Reaction: diphosphate + 3-hydroxy-4-methylanthranilyl-5'-AMP = H(+) + ATP + 3-hydroxy-4-methylanthranilate
Mass and charge balanced.
Compounds:
- diphosphate (MNXM11; chebi:33019), HO7P2, charge -3, SMILES [H]OP(=O)([O-])OP(=O)([O-])[O-]
- 3-hydroxy-4-methylanthranilyl-5'-AMP (MNXM162630; chebi:91232), C18H20N6O9P, charge -1, SMILES CC1=C(O)C(N)=C(C(=O)OP(=O)([O-])OC[C@H]2O[C@@H](N3C=NC4=C3N=CN=C4N)[C@H](O)[C@@H]2O)C=C1
- H(+) (MNXM1; mnx:PROTON), H, charge 1, SMILES [H+]
- ATP (MNXM3; chebi:30616), C10H12N5O13P3, charge -4, SMILES NC1=NC=NC2=C1N=CN2[C@@H]1O[C@H](COP(=O)([O-])OP(=O)([O-])OP(=O)([O-])[O-])[C@@H](O)[C@H]1O
- 3-hydroxy-4-methylanthranilate (MNXM4334; chebi:36558), C8H8NO3, charge -1, SMILES CC1=C(O)C(N)=C(C(=O)[O-])C=C1
EC numbers: 2.7.7.97 (3-hydroxy-4-methylanthranilate adenylyltransferase)

The same reaction in each source database:
- KEGG R11554 (ATP:3-hydroxy-4-methylanthranilate adenylyltransferase): ATP + 3-Hydroxy-4-methylanthranilate <=> Diphosphate + (3-Hydroxy-4-methylanthranilyl)adenylate
- MetaCyc RXN-17074: 3-hydroxy-4-methylanthranilate + ATP + H+ => 3-hydroxy-4-methylanthranilyl-adenylate + diphosphate
- Rhea 24980: 3-hydroxy-4-methylanthranilate + ATP + H(+) = 3-hydroxy-4-methylanthranilyl-5'-AMP + diphosphate
- ModelSEED rxn40532: ATP + 3-Hydroxy-4-methylanthranilate = PPi + 3-hydroxy-4-methylanthranilyl-adenylate
